Category: Vitamin A
Organism: Homo sapiens
Source: UniProt keyword, keyword

Members (9):
- CRABP1, CRABP2, RBP1, RBP2, RBP3, RBP4, RBP5, RBP7, STRA6